Organism: Homo sapiens

Regulation collected from pathway and interaction resources:
1. AR (Androgen receptor) regulates transcription of [this gene product] [HTRIdb; PMID 20610535]

Intercellular roles and location: intracellular

Target: GGN
Identifier: Q86UU5
Protein name: Gametogenetin